Zur regulon
Mycobacterium abscessus ATCC 19977, RegPrecise 3

Biological process: Zinc homeostasis
Effector: Zinc ion, (Zn2+)
Regulator family: FUR
Regulator locus tag: MAB_1678c
Regulog: Zur - Mycobacteriaceae
Regulator type: Transcription factor
Regulation mode: repressor
Size: 11 genes in 4 operons
Method: comparative genomics reconstruction; positions are relative to the first gene's start codon

Regulated operons:
Operon yciC2
  Sites: TAATGATAATGGTTATCATTA at -25 (score 6.1); TAATGGTTATCATTATCATGT at -19 (score 4.7)
  yciC2 (MAB_1046c): Putative metal chaperone, involved in Zn homeostasis, GTPase of COG0523 family
Operon znuA-znuC-znuB-lamB
  Site: TAATGAAAATCGTTTTCATTA at -43 (score 6.5)
  znuA (MAB_0577c): Zinc ABC transporter, periplasmic-binding protein ZnuA
  znuC (MAB_0576c): Zinc ABC transporter, ATP-binding protein ZnuC
  znuB (MAB_0575c): Zinc ABC transporter, inner membrane permease protein ZnuB
  lamB (MAB_0574c): Conserved hypothetical protein (LamB/YcsF)
Operon yciC-rpmE2
  Sites: TAATGGGAATCATTTTCGACA at -106 (score 5.3); TAATGAAAATCGTTTGCATTT at -51 (score 5.8)
  yciC (MAB_0335): Putative metal chaperone, involved in Zn homeostasis, GTPase of COG0523 family
  rpmE2 (MAB_0336): 50S ribosomal protein L31
Operon rpmB1-rpmG1-rpsN2-rpsR1
  Sites: AAATGCAAACGATTTTCATTA at -90 (score 5.8); TGTCGAAAATGATTCCCATTA at -35 (score 5.3)
  rpmB1 (MAB_0334c): 50S ribosomal protein L28
  rpmG1 (MAB_0333c): 50S ribosomal protein L33
  rpsN2 (MAB_0332c): SSU ribosomal protein S14p
  rpsR1 (MAB_0331c): 30S ribosomal protein S18
